# Npdc1
Organism: Mus musculus
Protein name: Neural proliferation differentiation and control protein 1

Receptors in cell-cell communication lists:
Pilra (Paired immunoglobulin-like type 2 receptor alpha): listed by ConnectomeDB2025; inferred from the human pair; PMID 22396535